IMPDH2: innate immunity interactions
Curated in InnateDB. Organism: Homo sapiens.

- AKT1 interacts with IMPDH2 (physical association). two hybrid, PMID 10930578; pull down, epithelial cell, breast adenocarcinoma cell line, PMID 10930578; affinity chromatography technology, PMID 10930578
- IMPDH2 interacts with EGR1 (physical association; IMPDH2 dna). chromatin immunoprecipitation assay, monocyte, peripheral blood, PMID 19374776
- Phosphorylation of IMPDH2 by AKT1 (phosphorylation reaction; AKT1 as enzyme, IMPDH2 as enzyme target). in-gel kinase assay, PMID 10930578